Guanine deaminase (gene GDA, UniProt Q9Y2T3, HMDBP00690, locus 9q21.13); also called GAH, Guanase, Guanine aminase, Guanine aminohydrolase, p51-nedasin

Organism: Homo sapiens
EC: 3.5.4.3
Location: Cytoplasmic
General function: Involved in hydrolase activity
Specific function: Catalyzes the hydrolytic deamination of guanine, producing xanthine and ammonia (By similarity).
Domains: Amidohydro_1 (PF01979)

Reactions
reaction R01676 (experimental data)

Associated metabolites
Xanthine; Guanine; Ammonia; Water

Pathways
Adenine phosphoribosyltransferase deficiency (APRT) (SMP00535); Adenosine Deaminase Deficiency (SMP00144); Adenylosuccinate Lyase Deficiency (SMP00167); AICA-Ribosiduria (SMP00168); Azathioprine Action Pathway (SMP00427); Beta Ureidopropionase Deficiency (SMP00172); Dihydropyrimidinase Deficiency (SMP00178); Gout or Kelley-Seegmiller Syndrome (SMP00365); guanine degradation; Lesch-Nyhan Syndrome (LNS) (SMP00364); Mercaptopurine Action Pathway (SMP00428); Mitochondrial DNA depletion syndrome (SMP00536); MNGIE (Mitochondrial Neurogastrointestinal Encephalopathy) (SMP00202); Molybdenum Cofactor Deficiency (SMP00203); Myoadenylate deaminase deficiency (SMP00537); Purine metabolism (map00230); Purine metabolism (map00230); Purine Nucleoside Phosphorylase Deficiency (SMP00210); Pyrimidine metabolism (map00240); Thioguanine Action Pathway (SMP00430); UMP Synthase Deficiency (Orotic Aciduria) (SMP00219); Xanthine Dehydrogenase Deficiency (Xanthinuria) (SMP00220); Xanthinuria type I (SMP00512); Xanthinuria type II (SMP00513)

Gene Ontology
Biological process: guanine catabolic process; nervous system development; purine nucleobase metabolic process; purine nucleotide catabolic process
Cellular component: cytosol
Function: hydrolase activity, acting on carbon-nitrogen (but not peptide) bonds, in cyclic amidines; guanine deaminase activity; cation binding; ion binding; zinc ion binding; transition metal ion binding; hydrolase activity, acting on carbon-nitrogen (but not peptide) bonds; hydrolase activity; catalytic activity; binding; metal ion binding
Molecular function: zinc ion binding; metal ion binding; guanine deaminase activity

References
PMID 15489334, PMID 15164053, PMID 10075721, PMID 10542258, PMID 10574462